MATN3: pathway-derived functional interactions
Reactome functional interaction network. Organism: Homo sapiens.

MATN3 acts on and is acted on by [activation, catalysis, same complex, shared input] FAM20C.
MATN3 is acted on by [activation] FAM20A.
MATN3 is functionally linked, without direction, to [same complex, shared input] COMP.